HIF-2-alpha transcription factor network
Source: NCI Pathway Interaction Database, through Pathway Commons. Organism: Homo sapiens.
Genes (33): ABCG2, ADORA2A, APEX1, ARNT, BHLHE40, CITED2, CREBBP, EFNA1, EGLN1, EGLN2, EGLN3, ELK1, ELOB, ELOC, EP300, EPAS1, EPO, ETS1, FLT1, FXN, HIF1AN, KDR, MMP14, PGK1, POU5F1, SERPINE1, SIRT1, SLC11A2, SLC2A1, SP1, TWIST1, VEGFA, VHL
Pathway Commons derived these pairs by rule from the database's reactions. Any PMIDs belong to those reactions, and may not test the pair.

Relations between its molecules:
- APEX1 changes the state of ARNT, EPAS1 [PMID 10671489].
- Each of EGLN1, EGLN3 changes the state of EPAS1 [PMID 12615973, 12788921, 15247232, 18184961, 18337469, 19208626 and 1 more].
- EGLN2 changes the state of EPAS1 [PMID 12615973, 12788921, 15247232, 18184961, 19208626, 19498162].
- HIF1AN changes the state of EPAS1 [PMID 11823643, 12042299, 12080085, 12615973, 14701857, 15239670].
- ARNT controls expression of ABCG2 [PMID 15044468, 18356544]; ADORA2A [PMID 19541651]; BHLHE40 [PMID 12354771, 17097563]; CITED2 [PMID 9887100, 16740701]; EFNA1 [PMID 18434321]; EPO [PMID 7836384, 8387214, 8408001, 8663540, 8917528, 9000051 and 6 more]; FLT1 [PMID 15192019, 18625704]; FXN [PMID 17322295]; KDR [PMID 12464608]; MMP14 [PMID 15592504]; PGK1 [PMID 9436976, 10353251, 14645546, 17097563, 19541651]; POU5F1 [PMID 16510872]; SERPINE1 [PMID 11877282, 15039136]; SLC11A2 [PMID 19352007]; SLC2A1 [PMID 9436976, 14645546, 15280364, 16611993, 17804822]; TWIST1 [PMID 17873906]; VEGFA [PMID 8756616, 8816435, 8917528, 9113979, 14645546, 14744778 and 5 more].
- ELK1 controls expression of CITED2 [PMID 16740701].
- EPAS1 controls expression of ABCG2 [PMID 18356544]; ADORA2A [PMID 19541651]; BHLHE40 [PMID 17097563]; CITED2 [PMID 16740701]; EFNA1 [PMID 18434321]; EPO [PMID 7836384, 8387214, 8663540, 8917528, 9000051, 9027736 and 4 more]; FLT1 [PMID 15192019, 18625704]; FXN [PMID 17322295]; KDR [PMID 12464608]; MMP14 [PMID 15592504]; PGK1 [PMID 17097563, 19541651]; POU5F1 [PMID 16510872, 25805230]; SERPINE1 [PMID 15039136]; SLC11A2 [PMID 19352007]; SLC2A1 [PMID 16611993, 17804822]; TWIST1 [PMID 17873906, 22662215]; VEGFA [PMID 8756616, 8917528, 9113979, 14744778, 17097563, 17804822 and 3 more].
- ETS1 controls expression of FLT1 [PMID 15192019, 18625704]; KDR [PMID 12464608].
- SIRT1 controls expression of EPO [PMID 9000051, 9113979, 19498162].
- SP1 controls expression of MMP14 [PMID 15592504].
- Found in complexes with one another: ARNT, CREBBP, EPAS1 [PMID 14681455, 15653678, 23434853, 27721191, 30429208].
- Found in complexes with one another: ELOB, ELOC, EPAS1, VHL [PMID 9122164, 10535940, 11739384, 12004076, 14681455, 15601820 and 20 more].
- Found in complexes with one another: ARNT, EP300, EPAS1.
- Found in complexes with one another: ARNT, EPAS1, SIRT1.